MNXR136576: NADH oxidase

Reaction: NADH + O2 = NAD(+) + H2O
Not balanced or not checked.
Compounds:
- NADH (MNXM10; chebi:57945), C21H27N7O14P2, charge -2, SMILES NC(=O)C1=CN([C@@H]2O[C@H](COP(=O)([O-])OP(=O)([O-])OC[C@H]3O[C@@H](N4C=NC5=C4N=CN=C5N)[C@H](O)[C@@H]3O)[C@@H](O)[C@H]2O)C=CC1
- O2 (MNXM735438; chebi:15379), O2, charge 0, SMILES O=O
- NAD(+) (MNXM8; chebi:57540), C21H26N7O14P2, charge -1, SMILES NC(=O)C1=CC=C[N+]([C@@H]2O[C@H](COP(=O)([O-])OP(=O)([O-])OC[C@H]3O[C@@H](N4C=NC5=C4N=CN=C5N)[C@H](O)[C@@H]3O)[C@@H](O)[C@H]2O)=C1
- H2O (WATER; mnx:WATER), H2O, charge 0, SMILES [H]O[H]

The same reaction in each source database:
- ModelSEED rxn11257 (NADH oxidase; rll_278): NADH + O2 + H+ = H2O + NAD
